MNXR155510: Diacylglycerol acylhydrolase (18:2(9Z,12Z)/18:3(9Z,12Z,15Z))

Reaction: 1,2-Diacyl-sn-glycerol(18:2(9Z,12Z)/18:3(9Z,12Z,15Z)) (MNXM1091556) + H2O (WATER) = 1-acylglycerol (18:2(9Z,12Z)) (MNXM1093335) + (9Z,12Z,15Z)-octadecatrienoate (MNXM1108303)
Not balanced or not checked.
Compounds:
- 1,2-Diacyl-sn-glycerol(18:2(9Z,12Z)/18:3(9Z,12Z,15Z)) (MNXM1091556; biggM:12dgr182n6183n3)
- H2O (WATER; mnx:WATER), H2O, charge 0, SMILES [H]O[H]
- 1-acylglycerol (18:2(9Z,12Z)) (MNXM1093335; biggM:mag182n6)
- (9Z,12Z,15Z)-octadecatrienoate (MNXM1108303; chebi:32387), C18H29O2, charge -1, SMILES CC/C=C\C/C=C\C/C=C\CCCCCCCC(=O)[O-]

The same reaction in each source database:
- BiGG DAGAH_LNA_ALNA_c (Diacylglycerol acylhydrolase (18:2(9Z,12Z)/18:3(9Z,12Z,15Z))): H+ + Alpha-Linolenic acid, C18:3, n-3 + 1-acylglycerol (18:2(9Z,12Z)) = H2O H2O + 1,2-Diacyl-sn-glycerol(18:2(9Z,12Z)/18:3(9Z,12Z,15Z))
